hyperforin
Homo sapiens, Comparative Toxicogenomics Database, MeSH C001654

Hyperforin results in increased expression of mRNA:
- ABCB1, ALAS1, CYP2B6, CYP3A5, POR, UGT1A1 (PMID 24259679)
- CXCL8, ICAM1 (PMID 15622447)
- BCL2 (PMID 30481499)
- CYP24A1 (PMID 15630458)
- CYP2C9 (PMID 14600250)
- CYP3A4 (PMID 15100173)
- MOD2 (PMID 16442130)

Hyperforin results in decreased expression of protein:
- CCND1, CFLAR, MCL1, XIAP (PMID 32485087)
- CYCS (PMID 30481499)
- SLC22A1 (PMID 26920453)

Hyperforin results in increased expression of protein:
- BAK1, BAX, FAS, FASLG (PMID 32485087)

Hyperforin results in decreased phosphorylation of protein:
- EGFR, MAPK1, MAPK3 (PMID 32485087)

Hyperforin results in increased expression of:
- ABCB1, CYP3A4 (PMID 16005588)

Hyperforin results in increased cleavage of protein:
- CASP3, CASP8 (PMID 32485087)

Hyperforin results in decreased activity of protein:
- CYP1A1 (PMID 14633740)
- CYP3A4 (PMID 15100173)

Hyperforin results in increased phosphorylation of protein:
- MAPK1, MAPK3 (PMID 15622447)

Hyperforin results in increased secretion of protein:
- CXCL8 (PMID 15622447)

Hyperforin results in decreased expression of mRNA:
- CYP7A1 (PMID 24259679)

Hyperforin binds to protein:
- NR1I2 (PMID 27071811)

Hyperforin results in increased activity of protein:
- NR1I2 (PMID 15856409)

Interactions in context:
- hyperforin inhibits the reaction [ABCB1 protein results in increased secretion of Ritonavir] (PMID 15266218)
- hyperforin inhibits the reaction [aluminum maltolate results in increased expression of BAX mRNA] (PMID 30481499)
- hyperforin inhibits the reaction [aluminum maltolate results in decreased expression of BCL2 mRNA] (PMID 30481499)
- hyperforin inhibits the reaction [aluminum maltolate results in increased activity of CASP3 protein] (PMID 30481499)
- hyperforin inhibits the reaction [aluminum maltolate results in increased expression of CASP3 mRNA] (PMID 30481499)
- 2-(2-amino-3-methoxyphenyl)-4H-1-benzopyran-4-one inhibits the reaction [hyperforin results in increased expression of CXCL8 mRNA] (PMID 15622447)
- 2-(2-amino-3-methoxyphenyl)-4H-1-benzopyran-4-one inhibits the reaction [hyperforin results in increased secretion of CXCL8 protein] (PMID 15622447)
- hyperforin promotes the reaction [JUN protein binds to CXCL8 promoter] (PMID 15622447)
- SB 203580 inhibits the reaction [hyperforin results in increased secretion of CXCL8 protein] (PMID 15622447)
- U 0126 inhibits the reaction [hyperforin results in increased expression of CXCL8 mRNA] (PMID 15622447)
- U 0126 inhibits the reaction [hyperforin results in increased secretion of CXCL8 protein] (PMID 15622447)
- hyperforin inhibits the reaction [aluminum maltolate results in increased expression of CYCS protein] (PMID 30481499)
- hyperforin inhibits the reaction [CYP1A1 protein affects the metabolism of benzo(a)pyrene 7,8-dihydrodiol] (PMID 14633740)
- hyperforin results in increased expression of and results in increased activity of CYP2C9 protein (PMID 15100173)
- NR1I2 protein affects the reaction [hyperforin results in increased expression of CYP2C9 mRNA] (PMID 14600250)
- hyperforin results in increased expression of and results in increased activity of CYP3A4 protein (PMID 15100173)
- hyperforin binds to and results in increased activity of NR1I2 protein (PMID 15630458)
- hyperforin promotes the reaction [NR1I2 protein results in decreased expression of SLC22A1 mRNA] (PMID 26920453)
- [NR1I2 protein co-treated with hyperforin] results in decreased expression of SLC22A1 mRNA (PMID 26920453)
- NR1I2 protein promotes the reaction [hyperforin results in increased abundance of Lipids] (PMID 20079722)
- NR1I2 protein results in increased susceptibility to hyperforin (PMID 26920453)
- [NR1I2 protein results in increased susceptibility to hyperforin] which results in decreased expression of SLC22A1 mRNA (PMID 26920453)

Effects on cell and tissue processes:
- hyperforin results in increased apoptotic process, in Brain, Cell Line, Tumor (PMID 32485087)
- hyperforin affects cellular calcium ion homeostasis, in Brain, Cell Line, Tumor (PMID 32485087)
- hyperforin results in decreased cellular metabolic process, in Brain, Cell Line, Tumor (PMID 32485087)
- hyperforin results in increased cellular response to DNA damage stimulus, in Brain, Cell Line, Tumor (PMID 32485087)
- hyperforin inhibits the reaction [aluminum maltolate results in increased lipid oxidation], in Neural Stem Cells, Cell Line, Tumor (PMID 30481499)
- hyperforin inhibits the reaction [[aluminum maltolate results in increased lipid oxidation] which results in increased abundance of Malondialdehyde], in Neural Stem Cells, Cell Line, Tumor (PMID 30481499)
- hyperforin results in decreased lipid oxidation, in Neural Stem Cells, Cell Line, Tumor (PMID 30481499)
- [hyperforin results in decreased lipid oxidation] which results in decreased abundance of Malondialdehyde, in Neural Stem Cells, Cell Line, Tumor (PMID 30481499)
- hyperforin inhibits the reaction [aluminum maltolate results in increased negative regulation of cell population proliferation], in Neural Stem Cells, Cell Line, Tumor (PMID 30481499)
- hyperforin inhibits the reaction [aluminum maltolate results in increased negative regulation of glutathione peroxidase activity], in Neural Stem Cells, Cell Line, Tumor (PMID 30481499)
- hyperforin inhibits the reaction [aluminum maltolate results in increased negative regulation of mitochondrial membrane potential], in Neural Stem Cells, Cell Line, Tumor (PMID 30481499)
- hyperforin results in increased negative regulation of reactive oxygen species biosynthetic process, in Neural Stem Cells, Cell Line, Tumor (PMID 30481499)
- hyperforin inhibits the reaction [aluminum maltolate results in increased negative regulation of superoxide dismutase activity], in Neural Stem Cells, Cell Line, Tumor (PMID 30481499)
- hyperforin inhibits the reaction [aluminum maltolate results in increased positive regulation of apoptotic process], in Neural Stem Cells, Cell Line, Tumor (PMID 30481499)
- hyperforin results in increased positive regulation of cell population proliferation, in Neural Stem Cells, Cell Line, Tumor (PMID 30481499)
- hyperforin results in increased positive regulation of glutathione peroxidase activity, in Neural Stem Cells, Cell Line, Tumor (PMID 30481499)
- hyperforin inhibits the reaction [aluminum maltolate results in increased positive regulation of reactive oxygen species biosynthetic process], in Neural Stem Cells, Cell Line, Tumor (PMID 30481499)
- hyperforin results in increased positive regulation of superoxide dismutase activity, in Neural Stem Cells, Cell Line, Tumor (PMID 30481499)
- hyperforin affects regulation of mitochondrial membrane potential, in Brain, Cell Line, Tumor (PMID 32485087)
